MNXR183851: reaction in the MetaNetX namespace

Reaction: beta-amyrin + 3 Reduced flavin + 3 O2 = 11-deoxoglycyrrhetinate + 3 Flavin + 4 H2O
Not balanced or not checked.
EC numbers: 1.14.14.M32

The same reaction in each source database:
- ModelSEED rxn41090: 3 O2 + beta-Amyrin + 3 Reduced flavin = 4 H2O + 4 H+ + 3 Flavin + 11-deoxoglycyrrhetinate
